Regulon: PspF regulon
Organism: Escherichia coli K-12 MG1655
Source: RegulonDB 14.5
Regulator type: transcription factor
Targets: 8 genes (7 activated, 1 repressed, 0 both)
Site symmetry: inverted-repeat
Sequences: binding site in capitals, flanks in lower case
The transcription factor PspF, for "Phage shock protein F," is a bacterial enhancer-binding protein required for σ54-dependent transcription activation . This regulator activates the transcription of the psp regulon, and it is negatively autoregulated and coordinately activated by transcription of the divergent operon psp . The integration host factor facilitates control of the psp regulon . The psp regulon is defined like the phage shock protein system, which is involved in protecting the bacterium during infectious processes . The synthesis of this regulon is induced when Escherichia coli is grown under different extracytoplasmic stress conditions and upon infection by filamentous phage (phage shock) .
Encoded by: pspF
Also called: YcjB; PspF
Active forms: DNA-binding transcriptional dual regulator PspF

Regulated transcription units and genes:
- pspG (promoter pspGp, sigma54): pspG, phage shock protein G; pspH, small regulatory RNA PspH
    activator, site tcaccaaaaaGTAGTCAAATTCACCACgccctgcgca at -87.0 from the transcription start; strong evidence (inferred by computational analysis; binding of purified proteins; gene expression analysis; high-throughput dna affinity purification (dap) sequencing). PMID 15485810, 34824476
- pspABCDE (promoter pspAp, sigma54): pspA, phage shock protein A; pspB, phage shock protein B; pspC, phage shock protein C; pspD, phage shock protein D; pspE, thiosulfate sulfurtransferase PspE
    activator at -119.0 from the transcription start; strong evidence (binding of cellular extracts; binding of purified proteins; gene expression analysis; high-throughput dna affinity purification (dap) sequencing). PMID 32415118, 9302010, 9878422, 34824476, 9260970
    activator at -99.0 from the transcription start; strong evidence (binding of cellular extracts; binding of purified proteins; gene expression analysis; high-throughput dna affinity purification (dap) sequencing). PMID 32415118, 9302010, 9878422, 34824476, 9260970
- pspF (promoter pspFp1, sigma70): pspF, DNA-binding transcriptional dual regulator PspF
    repressor at 27.0 from the transcription start; strong evidence (binding of cellular extracts; binding of purified proteins; gene expression analysis; high-throughput dna affinity purification (dap) sequencing). PMID 32415118, 9260970, 34824476, 9302010, 9878422
    repressor at 7.0 from the transcription start; strong evidence (binding of cellular extracts; binding of purified proteins; gene expression analysis; high-throughput dna affinity purification (dap) sequencing). PMID 32415118, 9260970, 34824476, 9302010, 9878422
